GPI16 (SGD:S000001231)
Organism: Saccharomyces cerevisiae S288C
Type: Gene Ontology causal activity model

Annotated activities:
- GPI16 has no recorded molecular function [GO_REF:0000015]
- GPI16 acts in attachment of GPI anchor to protein [PMID 11598210]
Other statements:
- GPI16 (located in endoplasmic reticulum membrane) [PMID 11598210]
- GPI16 (located in endoplasmic reticulum) [PMID 26928762]
- GPI16 (part of GPI-anchor transamidase complex) [PMID 11598210]